Regulator: TAB1 (TGF-beta activated kinase 1 (MAP3K7) binding protein 1)
Species: Homo sapiens
Database: CollecTRI2
Regulator class: candidate transcription cofactor
Content: signed links from curated resources and from text mining of abstracts (ExTRI2); counts in brackets are statements of an increase or a decrease

Activated targets (25):
- CCL5 (C-C motif chemokine ligand 5): ExTRI2; PMID 12243350
- CCND1 (cyclin D1): ExTRI2; PMID 33072559
- CCR7 (C-C motif chemokine receptor 7): ExTRI2; PMID 25557171
- CDKN1A (cyclin dependent kinase inhibitor 1A): ExTRI2; PMID 23934659
- CDKN2A (cyclin dependent kinase inhibitor 2A): ExTRI2; PMID 22729085
- CHUK (component of inhibitor of nuclear factor kappa B kinase complex): ExTRI2; PMID 10187861
- CXCL8 (C-X-C motif chemokine ligand 8): ExTRI2 (5 up, 0 down); PMID 16843436, 35437868, 11050078, 28507161, 12975377
- FN1 (fibronectin 1): ExTRI2; PMID 27094066
- ICAM1 (intercellular adhesion molecule 1): ExTRI2; PMID 26577385
- IKBKB (inhibitor of nuclear factor kappa B kinase subunit beta): ExTRI2; PMID 10187861
- IL2 (interleukin 2): ExTRI2 (2 up, 1 down); PMID 23825189, 16293250, 15282297
- IL6 (interleukin 6): ExTRI2 (2 up, 0 down); PMID 30760523, 33072559
- MAP2K3 (mitogen-activated protein kinase kinase 3): ExTRI2; PMID 17299140
- MAP2K4 (mitogen-activated protein kinase kinase 4): ExTRI2; PMID 32171166
- MAP3K4 (mitogen-activated protein kinase kinase kinase 4): ExTRI2 (2 up, 0 down); PMID 8638164
- MAP3K7 (mitogen-activated protein kinase kinase kinase 7): ExTRI2 (30 up, 1 down); PMID 36374995, 19578758, 8638164, 18829460, 10702308, 25260751, 22331902, 16289117 and 15 more
- MAPK14 (mitogen-activated protein kinase 14): ExTRI2 (22 up, 0 down); PMID 17205106, 30135318, 29229647, 29893818, 28674435, 17299140, 30760523, 26391660 and 13 more
- MAPK8 (mitogen-activated protein kinase 8): ExTRI2 (2 up, 0 down); PMID 16843436, 24403530
- NOS2 (nitric oxide synthase 2): ExTRI2 (2 up, 0 down); PMID 12969270
- PMAIP1 (phorbol-12-myristate-13-acetate-induced protein 1): ExTRI2; PMID 23934659
- SERPINE1 (serpin family E member 1): ExTRI2; PMID 8638164
- TIMP1 (TIMP metallopeptidase inhibitor 1): ExTRI2 (6 up, 0 down); PMID 33183761, 25549087
- TP53 (tumor protein p53): ExTRI2; PMID 23934659
- TRAF6 (TNF receptor associated factor 6): ExTRI2; PMID 28507161
- WNK2 (WNK lysine deficient protein kinase 2): ExTRI2; PMID 12372426

Repressed targets (4):
- PTGS2 (prostaglandin-endoperoxide synthase 2): ExTRI2; PMID 18316610
- TNF (tumor necrosis factor): ExTRI2; PMID 18316610
- PPARG (peroxisome proliferator activated receptor gamma): ExTRI2 (2 up, 3 down); PMID 12589053, 27293199, 25358355, 12598905
- CDH1 (cadherin 1): ExTRI2; PMID 27094066

Targets with no sign in the literature, given a positive sign by the database's default rules (4):
- BAX (BCL2 associated X, apoptosis regulator): ExTRI2; PMID 36126783
- BCL2 (BCL2 apoptosis regulator): ExTRI2; PMID 36126783
- MDM2 (MDM2 proto-oncogene): ExTRI2; PMID 23934659
- MDM4 (MDM4 regulator of p53): ExTRI2; PMID 23934659
